Pathway figure: Various flavonoids on the Wnt/Beta-catenin pathway
Paper: Targeting Wnt/β-Catenin Pathway by Flavonoids: Implication for Cancer Therapeutics. Pratibha Pandey, et al. Nutrients. 2023 May;15(9). PMC10181252, F2
Automatic matches of the figure's words to Homo sapiens gene names (unchecked): GSK3B, APC, CTNNB1

Caption: Effects of various flavonoids on the Wnt/β-catenin pathway. Flavonoids that modulate the Wnt cell signaling pathway by targeting Wnt ligands, receptors, intermediate signaling molecules, and downstream effector molecules in different cancer models are listed here.
